MNXR175218: chondroitin ABC eliminase (ambiguous)

Reaction: 4-deoxy-beta-D-gluc-4-enuronosyl-(1->3)-N-acetyl-D-galactosamine 4-sulfate = Chondroitin-Sulfate-A
Not balanced or not checked.
Compounds:
- 4-deoxy-beta-D-gluc-4-enuronosyl-(1->3)-N-acetyl-D-galactosamine 4-sulfate (MNXM1107049; chebi:83963), C14H19NO14S, charge -2, SMILES CC(=O)N[C@H]1C(O)O[C@H](CO)[C@H](OS(=O)(=O)[O-])[C@@H]1O[C@@H]1OC(C(=O)[O-])=C[C@H](O)[C@H]1O
- Chondroitin-Sulfate-A (MNXM739598; seedM:cpd26719), C14H19NO15S*2, charge -2, SMILES [*]O[C@@H]1O[C@H](CO)[C@H](OS(=O)(=O)[O-])[C@H](O[C@@H]2O[C@H](C(=O)[O-])[C@@H](O[*])[C@H](O)[C@H]2O)[C@H]1NC(C)=O
EC numbers: 4.2.2.20 (chondroitin-sulfate-ABC endolyase)

The same reaction in each source database:
- ModelSEED rxn18950 (chondroitin ABC eliminase (ambiguous); 4.2.2.20-RXN.c; ChS ABC lyase (ambiguous); ChS ABC lyase I; chondroitin ABC lyase (ambiguous); chondroitin sulfate ABC endoeliminase; chondroitin sulfate ABC endolyase; chondroitin sulfate ABC lyase (ambiguous); chondroitin-sulfate-ABC endolyase; chondroitinase (ambiguous); chondroitinase ABC (ambiguous)): Chondroitin-Sulfate-A = 4-Deoxy-beta-D-gluc-4-enuronosyl-(1,3)-N-acetyl-D-galactosamine 4-sulfate
